rimcazole
Mus musculus, Comparative Toxicogenomics Database, MeSH C034931

Effects on cell and tissue processes:
- rimcazole inhibits the reaction [INS protein results in increased establishment of protein localization to plasma membrane], in 3T3-L1 Cells (PMID 30591588)
- rimcazole inhibits the reaction [[INS protein results in increased establishment of protein localization to plasma membrane] which affects the localization of SLC2A4 protein], in 3T3-L1 Cells (PMID 30591588)
